Doxorubicin (part 11 of 15)
Rattus norvegicus, Comparative Toxicogenomics Database, MeSH D004317

- Doxorubicin results in decreased DNA methylation, in Heart (PMID 28865727)
- Doxorubicin results in decreased DNA methylation on cytosine within a CG sequence, in Heart (PMID 28962528)
- celastrol inhibits the reaction [Doxorubicin results in increased DNA modification], in Heart (PMID 30588110)
- celastrol inhibits the reaction [[Doxorubicin results in increased DNA modification] which results in increased abundance of 8-Hydroxy-2'-Deoxyguanosine], in Heart (PMID 30588110)
- Curcumin inhibits the reaction [Doxorubicin results in increased DNA modification], in Heart (PMID 29315967)
- Curcumin inhibits the reaction [[Doxorubicin results in increased DNA modification] which results in increased abundance of 8-Hydroxy-2'-Deoxyguanosine], in Heart (PMID 29315967)
- Doxorubicin results in increased DNA modification, in Heart (PMID 29315967, 30588110)
- [Doxorubicin results in increased DNA modification] which results in increased abundance of 8-Hydroxy-2'-Deoxyguanosine, in Heart (PMID 29315967, 30588110)
- Doxorubicin affects estrogen metabolic process, in Serum (PMID 32810592)
- [Doxorubicin affects estrogen metabolic process] which results in decreased abundance of Estradiol, in Serum (PMID 32810592)
- Quercetin inhibits the reaction [[Doxorubicin affects estrogen metabolic process] which results in decreased abundance of Estradiol], in Serum (PMID 32810592)
- Vitamin E inhibits the reaction [[Doxorubicin affects estrogen metabolic process] which results in decreased abundance of Estradiol], in Serum (PMID 32810592)
- corilagin inhibits the reaction [[Doxorubicin affects fatty acid metabolic process] which results in increased abundance of Fatty Acids, Nonesterified], in Serum (PMID 34605098)
- Doxorubicin affects fatty acid metabolic process, in Serum (PMID 34605098)
- [Doxorubicin affects fatty acid metabolic process] which results in increased abundance of Fatty Acids, Nonesterified, in Serum (PMID 34605098)
- Doxorubicin results in increased ferroptosis, in Myocytes, Cardiac, Cells, Cultured (PMID 34648132)
- Doxorubicin results in increased ferroptosis, in Heart, Cell Line (PMID 38984448)
- KCNQ1OT1 protein promotes the reaction [Doxorubicin results in increased ferroptosis], in Myocytes, Cardiac, Cells, Cultured (PMID 34648132)
- METTL14 protein promotes the reaction [Doxorubicin results in increased ferroptosis], in Myocytes, Cardiac, Cells, Cultured (PMID 34648132)
- MIR7-1 mRNA inhibits the reaction [Doxorubicin results in increased ferroptosis], in Myocytes, Cardiac, Cells, Cultured (PMID 34648132)
- protosappanin A inhibits the reaction [Doxorubicin results in increased ferroptosis], in Heart, Cell Line (PMID 38984448)
- TFRC protein inhibits the reaction [MIR7-1 mRNA inhibits the reaction [Doxorubicin results in increased ferroptosis]], in Myocytes, Cardiac, Cells, Cultured (PMID 34648132)
- [Doxorubicin results in increased negative regulation of mitotic cell cycle] which results in increased G2/M transition of mitotic cell cycle, in Myoblasts, Cell Line (PMID 30557669)
- Doxorubicin affects galactose metabolic process, in Serum (PMID 34273911)
- [Doxorubicin affects galactose metabolic process] which results in decreased abundance of Galactose, in Serum (PMID 34273911)
- Doxorubicin affects glucose import, in Myocytes, Cardiac, Cell Line, Transformed (PMID 36805482)
- [Doxorubicin affects glucose import] which results in decreased uptake of Glucose, in Myocytes, Cardiac, Cell Line, Transformed (PMID 36805482)
- HK2 protein affects the reaction [KLF5 protein affects the reaction [qiangxin inhibits the reaction [[Doxorubicin affects glucose import] which results in decreased uptake of Glucose]]], in Myocytes, Cardiac, Cell Line, Transformed (PMID 36805482)
- KLF5 protein affects the reaction [qiangxin inhibits the reaction [[Doxorubicin affects glucose import] which results in decreased uptake of Glucose]], in Myocytes, Cardiac, Cell Line, Transformed (PMID 36805482)
- qiangxin inhibits the reaction [[Doxorubicin affects glucose import] which results in decreased uptake of Glucose], in Myocytes, Cardiac, Cell Line, Transformed (PMID 36805482)
- Doxorubicin affects glucose metabolic process, in Serum (PMID 34273911)
- [Doxorubicin affects glucose metabolic process] which results in decreased abundance of Glucose, in Serum (PMID 34273911)
- caryophyllene inhibits the reaction [Doxorubicin results in decreased glutathione biosynthetic process] (PMID 30836069)
- Chitosan analog inhibits the reaction [Doxorubicin results in decreased glutathione biosynthetic process], in Heart (PMID 30928397)
- chloroquine diphosphate inhibits the reaction [[Doxorubicin co-treated with Thioacetamide] results in decreased glutathione biosynthetic process], in Liver (PMID 29133031)
- dioscin inhibits the reaction [Doxorubicin results in decreased glutathione biosynthetic process], in Kidney (PMID 28082111)
- Doxorubicin affects glutathione biosynthetic process, in Heart (PMID 31830546)
- [Doxorubicin affects glutathione biosynthetic process] which results in decreased abundance of Glutathione, in Heart (PMID 31830546)
- [Doxorubicin co-treated with Thioacetamide] results in decreased glutathione biosynthetic process, in Liver (PMID 29133031)
- Doxorubicin results in decreased glutathione biosynthetic process, in Liver (PMID 17582587, 31100273)
- Doxorubicin results in decreased glutathione biosynthetic process, in Kidney (PMID 17582587, 28082111, 31100273)
- Doxorubicin results in decreased glutathione biosynthetic process, in Plasma (PMID 17582587)
- Doxorubicin results in decreased glutathione biosynthetic process, in Heart (PMID 30928397)
- Doxorubicin results in decreased glutathione biosynthetic process (PMID 30836069)
- Drugs, Chinese Herbal inhibits the reaction [Doxorubicin results in decreased glutathione biosynthetic process], in Plasma (PMID 17582587)
- iodopravadoline inhibits the reaction [caryophyllene inhibits the reaction [Doxorubicin results in decreased glutathione biosynthetic process]] (PMID 30836069)
- morin inhibits the reaction [Doxorubicin results in decreased glutathione biosynthetic process], in Liver (PMID 31100273)
- morin inhibits the reaction [Doxorubicin results in decreased glutathione biosynthetic process], in Kidney (PMID 31100273)
- Amiloride inhibits the reaction [[Doxorubicin affects glutathione metabolic process] which results in decreased abundance of Glutathione], in Hippocampus (PMID 34656704)
- betanin inhibits the reaction [[Doxorubicin affects glutathione metabolic process] which results in decreased abundance of Glutathione], in Myocytes, Cardiac, Cells, Cultured (PMID 34105389)
- betanin inhibits the reaction [[Doxorubicin affects glutathione metabolic process] which results in increased abundance of Glutathione Disulfide], in Myocytes, Cardiac, Cells, Cultured (PMID 34105389)
- Catechin inhibits the reaction [[Doxorubicin affects glutathione metabolic process] which results in decreased abundance of Glutathione], in Heart (PMID 34427160)
- celastrol inhibits the reaction [Doxorubicin results in increased glutathione metabolic process], in Heart (PMID 30588110)
- celastrol inhibits the reaction [[Doxorubicin results in increased glutathione metabolic process] which results in decreased abundance of Glutathione], in Heart (PMID 30588110)
- corilagin inhibits the reaction [[Doxorubicin affects glutathione metabolic process] which results in decreased abundance of Glutathione], in Heart, Mitochondria (PMID 34605098)
- Curcumin inhibits the reaction [[Doxorubicin affects glutathione metabolic process] which results in decreased abundance of Glutathione], in Heart (PMID 34047412)
- Curcumin inhibits the reaction [Doxorubicin results in increased glutathione metabolic process], in Heart (PMID 29315967)
- Curcumin inhibits the reaction [[Doxorubicin results in increased glutathione metabolic process] which results in decreased abundance of Glutathione], in Heart (PMID 29315967)
- Doxorubicin affects glutathione metabolic process, in Kidney (PMID 25411067, 33827303)
- Doxorubicin affects glutathione metabolic process, in Mitochondria, Liver (PMID 28642010)
- Doxorubicin affects glutathione metabolic process, in Serum (PMID 32691977)
- Doxorubicin affects glutathione metabolic process, in Heart (PMID 33484087, 33704910, 34047412)
- Doxorubicin affects glutathione metabolic process, in Myocardium, Mitochondria (PMID 34343525)
- Doxorubicin affects glutathione metabolic process, in Hippocampus (PMID 34656704, 39426736)
- Doxorubicin affects glutathione metabolic process, in Heart, Mitochondria (PMID 34605098)
- Doxorubicin affects glutathione metabolic process, in Myocardium, Cell Line (PMID 37030624)
- Doxorubicin affects glutathione metabolic process, in Liver (PMID 33827303, 38567888)
- Doxorubicin affects glutathione metabolic process, in Myocytes, Cardiac, Cells, Cultured (PMID 34105389)
- [Doxorubicin affects glutathione metabolic process] which results in decreased abundance of Glutathione, in Kidney (PMID 25411067, 33827303)
- [Doxorubicin affects glutathione metabolic process] which results in decreased abundance of Glutathione, in Mitochondria, Liver (PMID 28642010)
- [Doxorubicin affects glutathione metabolic process] which results in decreased abundance of Glutathione, in Serum (PMID 32691977)
- [Doxorubicin affects glutathione metabolic process] which results in decreased abundance of Glutathione, in Heart (PMID 26818447, 33484087, 33704910)
- [Doxorubicin affects glutathione metabolic process] which results in decreased abundance of Glutathione, in Myocardium, Mitochondria (PMID 34343525)
- [Doxorubicin affects glutathione metabolic process] which results in decreased abundance of Glutathione, in Hippocampus (PMID 34656704, 39426736)
- [Doxorubicin affects glutathione metabolic process] which results in decreased abundance of Glutathione, in Heart, Mitochondria (PMID 34605098)
- [Doxorubicin affects glutathione metabolic process] which results in decreased abundance of Glutathione, in Myocardium, Cell Line (PMID 37030624)
- [Doxorubicin affects glutathione metabolic process] which results in decreased abundance of Glutathione, in Liver (PMID 33827303, 38567888)
- [Doxorubicin affects glutathione metabolic process] which results in decreased abundance of Glutathione, in Myocytes, Cardiac, Cells, Cultured (PMID 34105389)
- [Doxorubicin affects glutathione metabolic process] which results in increased abundance of Glutathione Disulfide, in Myocytes, Cardiac, Cells, Cultured (PMID 34105389)
- Doxorubicin results in increased glutathione metabolic process, in Liver (PMID 26335259)
- Doxorubicin results in increased glutathione metabolic process, in Heart (PMID 29315967, 30588110)
- Doxorubicin results in increased glutathione metabolic process, in Prosencephalon (PMID 28815802)
- Doxorubicin results in increased glutathione metabolic process, in Kidney (PMID 31376360)
- Doxorubicin results in increased glutathione metabolic process, in Hippocampus (PMID 35843304)
- [Doxorubicin results in increased glutathione metabolic process] which results in decreased abundance of Glutathione, in Liver (PMID 26335259)
- [Doxorubicin results in increased glutathione metabolic process] which results in decreased abundance of Glutathione, in Heart (PMID 29315967, 30588110)
- [Doxorubicin results in increased glutathione metabolic process] which results in decreased abundance of Glutathione, in Prosencephalon (PMID 28815802)
- [Doxorubicin results in increased glutathione metabolic process] which results in decreased abundance of Glutathione, in Kidney (PMID 31376360)
- [Doxorubicin results in increased glutathione metabolic process] which results in decreased abundance of Glutathione, in Hippocampus (PMID 35843304)
- empagliflozin inhibits the reaction [[Doxorubicin affects glutathione metabolic process] which results in decreased abundance of Glutathione], in Hippocampus (PMID 39426736)
- esculetin inhibits the reaction [[Doxorubicin affects glutathione metabolic process] which results in decreased abundance of Glutathione], in Liver (PMID 38567888)
- galangin inhibits the reaction [Doxorubicin results in increased glutathione metabolic process], in Hippocampus (PMID 35843304)
- galangin inhibits the reaction [[Doxorubicin results in increased glutathione metabolic process] which results in decreased abundance of Glutathione], in Hippocampus (PMID 35843304)
- geraniol inhibits the reaction [[Doxorubicin affects glutathione metabolic process] which results in decreased abundance of Glutathione], in Myocardium, Mitochondria (PMID 34343525)
- Luteolin inhibits the reaction [[Doxorubicin affects glutathione metabolic process] which results in decreased abundance of Glutathione], in Liver (PMID 33827303)
- Luteolin inhibits the reaction [[Doxorubicin affects glutathione metabolic process] which results in decreased abundance of Glutathione], in Kidney (PMID 33827303)
- Metformin inhibits the reaction [[Doxorubicin affects glutathione metabolic process] which results in decreased abundance of Glutathione], in Heart (PMID 26818447)
- Nicorandil inhibits the reaction [Doxorubicin results in increased glutathione metabolic process], in Kidney (PMID 31376360)
- Nicorandil inhibits the reaction [[Doxorubicin results in increased glutathione metabolic process] which results in decreased abundance of Glutathione], in Kidney (PMID 31376360)
- plumbagin inhibits the reaction [[Doxorubicin affects glutathione metabolic process] which results in decreased abundance of Glutathione], in Serum (PMID 32691977)
- Proanthocyanidins inhibits the reaction [[Doxorubicin affects glutathione metabolic process] which results in decreased abundance of Glutathione], in Heart (PMID 33484087)
- Quercetin inhibits the reaction [Doxorubicin affects glutathione metabolic process], in Kidney (PMID 25411067)
- Quercetin inhibits the reaction [[Doxorubicin affects glutathione metabolic process] which results in decreased abundance of Glutathione], in Kidney (PMID 25411067)
- Rosmarinic Acid inhibits the reaction [Doxorubicin results in increased glutathione metabolic process], in Prosencephalon (PMID 28815802)
- Rosmarinic Acid inhibits the reaction [[Doxorubicin results in increased glutathione metabolic process] which results in decreased abundance of Glutathione], in Prosencephalon (PMID 28815802)
- Silymarin inhibits the reaction [Doxorubicin results in increased glutathione metabolic process], in Liver (PMID 26335259)
- Silymarin inhibits the reaction [[Doxorubicin results in increased glutathione metabolic process] which results in decreased abundance of Glutathione], in Liver (PMID 26335259)
- SIRT1 protein affects the reaction [[Doxorubicin affects glutathione metabolic process] which results in decreased abundance of Glutathione], in Myocardium, Cell Line (PMID 37030624)
- Sitagliptin Phosphate inhibits the reaction [[Doxorubicin affects glutathione metabolic process] which results in decreased abundance of Glutathione], in Heart (PMID 26818447)
- [Taurine binds to Zinc] inhibits the reaction [Doxorubicin results in increased glutathione metabolic process], in Liver (PMID 26335259)
- [Taurine binds to Zinc] inhibits the reaction [[Doxorubicin results in increased glutathione metabolic process] which results in decreased abundance of Glutathione], in Liver (PMID 26335259)
- [Taurine co-treated with Zinc Acetate] inhibits the reaction [Doxorubicin results in increased glutathione metabolic process], in Liver (PMID 26335259)
- [Taurine co-treated with Zinc Acetate] inhibits the reaction [[Doxorubicin results in increased glutathione metabolic process] which results in decreased abundance of Glutathione], in Liver (PMID 26335259)
- Taurine inhibits the reaction [Doxorubicin results in increased glutathione metabolic process], in Liver (PMID 26335259)
- Taurine inhibits the reaction [[Doxorubicin results in increased glutathione metabolic process] which results in decreased abundance of Glutathione], in Liver (PMID 26335259)
- Trimetazidine inhibits the reaction [[Doxorubicin affects glutathione metabolic process] which results in decreased abundance of Glutathione], in Heart (PMID 33704910)
- anethole inhibits the reaction [Doxorubicin results in decreased glutathione peroxidase activity], in Heart (PMID 39029857)
- anethole inhibits the reaction [Doxorubicin results in decreased glutathione peroxidase activity], in Kidney (PMID 39029857)
- Catechin inhibits the reaction [Doxorubicin results in decreased glutathione peroxidase activity], in Heart (PMID 34427160)
- corilagin inhibits the reaction [Doxorubicin results in decreased glutathione peroxidase activity], in Heart, Mitochondria (PMID 34605098)
- dioscin inhibits the reaction [Doxorubicin results in decreased glutathione peroxidase activity], in Kidney (PMID 28082111)
- Doxorubicin affects glutathione peroxidase activity, in Myocytes, Cardiac (PMID 20666448)
- Doxorubicin results in decreased glutathione peroxidase activity, in Kidney (PMID 28082111, 31100273, 39029857)
- Doxorubicin results in decreased glutathione peroxidase activity, in Serum (PMID 26721193)
- Doxorubicin results in decreased glutathione peroxidase activity, in Heart (PMID 34427160, 35093381, 39029857)
- Doxorubicin results in decreased glutathione peroxidase activity, in Liver (PMID 31100273, 38567888)
- Doxorubicin results in decreased glutathione peroxidase activity, in Heart, Myoblasts, Cell Line (PMID 35093381)
- Doxorubicin results in decreased glutathione peroxidase activity, in Heart, Mitochondria (PMID 34605098)
- Doxorubicin results in decreased glutathione peroxidase activity, in Myocytes, Cardiac, Cell Line (PMID 39089415)
- Doxorubicin results in increased glutathione peroxidase activity, in Liver (PMID 33827303)
- Doxorubicin results in increased glutathione peroxidase activity, in Kidney (PMID 33827303)
- epigallocatechin gallate affects the reaction [Doxorubicin affects glutathione peroxidase activity], in Myocytes, Cardiac (PMID 20666448)
- Luteolin inhibits the reaction [Doxorubicin results in increased glutathione peroxidase activity], in Liver (PMID 33827303)
- Luteolin inhibits the reaction [Doxorubicin results in increased glutathione peroxidase activity], in Kidney (PMID 33827303)
- MALT1 protein inhibits the reaction [Micafungin inhibits the reaction [Doxorubicin results in decreased glutathione peroxidase activity]], in Myocytes, Cardiac, Cell Line (PMID 39089415)
- Melatonin inhibits the reaction [Doxorubicin results in decreased glutathione peroxidase activity], in Heart, Myoblasts, Cell Line (PMID 35093381)
- Melatonin inhibits the reaction [Doxorubicin results in decreased glutathione peroxidase activity], in Heart (PMID 35093381)
- Micafungin inhibits the reaction [Doxorubicin results in decreased glutathione peroxidase activity], in Myocytes, Cardiac, Cell Line (PMID 39089415)
- morin inhibits the reaction [Doxorubicin results in decreased glutathione peroxidase activity], in Liver (PMID 31100273)
- morin inhibits the reaction [Doxorubicin results in decreased glutathione peroxidase activity], in Kidney (PMID 31100273)
- Verteporfin inhibits the reaction [Melatonin inhibits the reaction [Doxorubicin results in decreased glutathione peroxidase activity]], in Heart (PMID 35093381)
- Doxorubicin results in decreased glutathione transferase activity, in Kidney (PMID 25268985)
- Doxorubicin results in decreased glutathione transferase activity, in Heart (PMID 33484087)
- Doxorubicin results in decreased glutathione transferase activity, in Myocardium, Mitochondria (PMID 34343525)
- Doxorubicin results in increased glutathione transferase activity, in Liver (PMID 17582587, 33827303)
- Doxorubicin results in increased glutathione transferase activity, in Plasma (PMID 17582587)
- Doxorubicin results in increased glutathione transferase activity, in Kidney (PMID 33827303)
- Drugs, Chinese Herbal inhibits the reaction [Doxorubicin results in increased glutathione transferase activity], in Plasma (PMID 17582587)
- Drugs, Chinese Herbal inhibits the reaction [Doxorubicin results in increased glutathione transferase activity], in Liver (PMID 17582587)
- geraniol inhibits the reaction [Doxorubicin results in decreased glutathione transferase activity], in Myocardium, Mitochondria (PMID 34343525)
- Luteolin inhibits the reaction [Doxorubicin results in increased glutathione transferase activity], in Liver (PMID 33827303)
- Luteolin inhibits the reaction [Doxorubicin results in increased glutathione transferase activity], in Kidney (PMID 33827303)
- Proanthocyanidins inhibits the reaction [Doxorubicin results in decreased glutathione transferase activity], in Heart (PMID 33484087)
- thymoquinone inhibits the reaction [Doxorubicin results in decreased glutathione transferase activity], in Kidney (PMID 25268985)
- Doxorubicin results in decreased glycolytic process, in Myoblasts, Cell Line (PMID 30557669)
- Chitosan analog inhibits the reaction [Doxorubicin affects heart contraction], in Heart (PMID 30928397)
- Doxorubicin affects heart contraction, in Myocytes, Cardiac, Cells, Cultured (PMID 28099878)
- Doxorubicin affects heart contraction, in Heart (PMID 30928397, 35137609)
- Doxorubicin results in increased histone deacetylase activity, in Heart (PMID 28865727)
- Doxorubicin results in decreased histone H3 acetylation, in Myocytes, Cardiac (PMID 31545955)
- Doxorubicin results in increased hyaline inclusion, in Heart, Myocardium (PMID 35137609)
- necrostatin-1 affects the reaction [Doxorubicin results in increased hyaline inclusion], in Heart, Myocardium (PMID 35137609)
- Curcumin inhibits the reaction [[Doxorubicin affects hydrogen peroxide metabolic process] which results in increased abundance of Hydrogen Peroxide], in Heart (PMID 34047412)
- Doxorubicin affects hydrogen peroxide metabolic process, in Heart (PMID 34047412)
- [Doxorubicin affects hydrogen peroxide metabolic process] which results in increased abundance of Hydrogen Peroxide, in Heart (PMID 34047412)
- [1,2-Dihydroxybenzene-3,5-Disulfonic Acid Disodium Salt co-treated with Doxorubicin] inhibits the reaction [9,10-Dimethyl-1,2-benzanthracene results in increased inflammatory response], in Mammary Glands, Animal (PMID 39214269)
- Doxorubicin results in increased inflammatory response, in Myocardium (PMID 34358621)
- Phosphocreatine inhibits the reaction [Doxorubicin results in increased inflammatory response], in Myocardium (PMID 34358621)
- Doxorubicin affects iron ion homeostasis, in Myocardium, Cell Line (PMID 37030624)
- [Doxorubicin affects iron ion homeostasis] which results in increased abundance of Iron, in Heart, Cell Line (PMID 36195186)
- [Doxorubicin affects iron ion homeostasis] which results in increased abundance of Iron, in Myocardium, Cell Line (PMID 37030624)
- SIRT1 protein affects the reaction [[Doxorubicin affects iron ion homeostasis] which results in increased abundance of Iron], in Myocardium, Cell Line (PMID 37030624)
- corilagin inhibits the reaction [Doxorubicin results in decreased isocitrate dehydrogenase [NAD(P)+] activity], in Heart, Mitochondria (PMID 34605098)
- Doxorubicin results in decreased isocitrate dehydrogenase [NAD(P)+] activity, in Heart, Mitochondria (PMID 34605098)
- Acetylcysteine inhibits the reaction [Doxorubicin results in increased JNK cascade], in Myoblasts, Cardiac, Cell Line (PMID 29087013)
- diallyl trisulfide inhibits the reaction [Doxorubicin results in increased JNK cascade], in Myoblasts, Cardiac, Cell Line (PMID 29087013)
- Doxorubicin results in increased JNK cascade, in Myoblasts, Cardiac, Cell Line (PMID 29087013)
- pyrazolanthrone inhibits the reaction [Doxorubicin results in increased JNK cascade], in Myoblasts, Cardiac, Cell Line (PMID 29087013)
- [1,2-Dihydroxybenzene-3,5-Disulfonic Acid Disodium Salt co-treated with 9,10-Dimethyl-1,2-benzanthracene] inhibits the reaction [Doxorubicin results in increased lactate dehydrogenase activity], in Serum (PMID 39214269)
- 9,10-Dimethyl-1,2-benzanthracene inhibits the reaction [Doxorubicin results in increased lactate dehydrogenase activity], in Serum (PMID 39214269)
- Catechin inhibits the reaction [Doxorubicin results in increased lactate dehydrogenase activity], in Serum (PMID 34427160)
- Chitosan analog inhibits the reaction [Doxorubicin results in increased lactate dehydrogenase activity], in Serum (PMID 30928397)
- chloroquine diphosphate inhibits the reaction [[Doxorubicin co-treated with Thioacetamide] results in increased lactate dehydrogenase activity], in Serum (PMID 29133031)
- Curcumin inhibits the reaction [Doxorubicin results in increased lactate dehydrogenase activity], in Heart (PMID 34047412)
- Doxorubicin affects lactate dehydrogenase activity, in Myocytes, Cardiac (PMID 20666448)
- [Doxorubicin co-treated with Thioacetamide] results in increased lactate dehydrogenase activity, in Serum (PMID 29133031)
- Doxorubicin results in increased lactate dehydrogenase activity, in Serum (PMID 22666520, 26818447, 30928397)
- Doxorubicin results in increased lactate dehydrogenase activity, in Plasma (PMID 31830546)
- Doxorubicin results in increased lactate dehydrogenase activity, in Heart (PMID 34047412)
- Doxorubicin results in increased lactate dehydrogenase activity, in Myocytes, Cardiac, Cell Line, Extracellular Fluid (PMID 39089415)
- epigallocatechin gallate affects the reaction [Doxorubicin affects lactate dehydrogenase activity], in Myocytes, Cardiac (PMID 20666448)
- geraniol inhibits the reaction [Doxorubicin results in increased lactate dehydrogenase activity], in Serum (PMID 34343525)
- Luteolin inhibits the reaction [Doxorubicin results in increased lactate dehydrogenase activity], in Serum (PMID 33827303)
- Metformin inhibits the reaction [Doxorubicin results in increased lactate dehydrogenase activity], in Serum (PMID 22666520, 26818447)
- Micafungin inhibits the reaction [Doxorubicin results in increased lactate dehydrogenase activity], in Myocytes, Cardiac, Cell Line, Extracellular Fluid (PMID 39089415)
- Proanthocyanidins inhibits the reaction [Doxorubicin results in increased lactate dehydrogenase activity], in Serum (PMID 33484087)
- Sitagliptin Phosphate inhibits the reaction [Doxorubicin results in increased lactate dehydrogenase activity], in Serum (PMID 26818447)
- Trimetazidine inhibits the reaction [Doxorubicin results in increased lactate dehydrogenase activity], in Serum (PMID 33704910)
- Amiloride inhibits the reaction [[Doxorubicin affects lactate metabolic process] which results in increased abundance of Lactic Acid], in Hippocampus (PMID 34656704)
- Doxorubicin affects lactate metabolic process, in Serum (PMID 34273911)
- Doxorubicin affects lactate metabolic process, in Hippocampus (PMID 34656704)
- Doxorubicin affects lactate metabolic process, in Myocytes, Cardiac, Cell Line, Transformed (PMID 36805482)
- [Doxorubicin affects lactate metabolic process] which results in decreased abundance of Lactic Acid, in Serum (PMID 34273911)
- [Doxorubicin affects lactate metabolic process] which results in increased abundance of Lactic Acid, in Hippocampus (PMID 34656704)
- [Doxorubicin affects lactate metabolic process] which results in increased abundance of Lactic Acid, in Myocytes, Cardiac, Cell Line, Transformed (PMID 36805482)
- [9,10-Dimethyl-1,2-benzanthracene co-treated with 1,2-Dihydroxybenzene-3,5-Disulfonic Acid Disodium Salt] inhibits the reaction [Doxorubicin results in increased L-aspartate:2-oxoglutarate aminotransferase activity], in Serum (PMID 39214269)
- 9,10-Dimethyl-1,2-benzanthracene inhibits the reaction [Doxorubicin results in increased L-aspartate:2-oxoglutarate aminotransferase activity], in Serum (PMID 39214269)
- Doxorubicin results in increased L-aspartate:2-oxoglutarate aminotransferase activity, in Liver (PMID 31100273)
- Doxorubicin results in increased L-aspartate:2-oxoglutarate aminotransferase activity, in Serum (PMID 31830546, 33484087, 33704910)
- geraniol inhibits the reaction [Doxorubicin results in increased L-aspartate:2-oxoglutarate aminotransferase activity], in Serum (PMID 34343525)
- Luteolin inhibits the reaction [Doxorubicin results in increased L-aspartate:2-oxoglutarate aminotransferase activity], in Serum (PMID 33827303)
- morin inhibits the reaction [Doxorubicin results in increased L-aspartate:2-oxoglutarate aminotransferase activity], in Liver (PMID 31100273)
- Proanthocyanidins inhibits the reaction [Doxorubicin results in increased L-aspartate:2-oxoglutarate aminotransferase activity], in Serum (PMID 33484087)
- Trimetazidine inhibits the reaction [Doxorubicin results in increased L-aspartate:2-oxoglutarate aminotransferase activity], in Serum (PMID 33704910)
- alamandine inhibits the reaction [Doxorubicin results in increased leukocyte migration involved in inflammatory response], in Heart (PMID 33882726)
- allyl isothiocyanate inhibits the reaction [Doxorubicin results in increased leukocyte migration involved in inflammatory response], in Myocytes, Cardiac (PMID 34635025)
- Betaine inhibits the reaction [Doxorubicin results in increased leukocyte migration involved in inflammatory response], in Heart (PMID 38651543)
- corilagin inhibits the reaction [Doxorubicin results in increased leukocyte migration involved in inflammatory response], in Heart (PMID 34369273)
- Doxorubicin results in increased leukocyte migration involved in inflammatory response, in Liver (PMID 31100273, 33827303)
